myosmine
Homo sapiens, Comparative Toxicogenomics Database, MeSH C002398

Effects on cell and tissue processes:
- conotoxin GI affects the reaction [myosmine affects regulation of membrane potential], in Cell Line, Tumor (PMID 23603380)
- myosmine affects regulation of membrane potential, in Cell Line, Tumor (PMID 23603380)
